Category: salivary gland mucoepidermoid
Organism: Homo sapiens
Source: CancerGeneCensus, tumour types somatic

Members (3):
1. CRTC1, CRTC3, MAML2